Pathway figure: Signaling pathways regulated by SHP-2 in the gastrointestinal tract
Paper: New and Unexpected Biological Functions for the Src-Homology 2 Domain-Containing Phosphatase SHP-2 in the Gastrointestinal Tract. Geneviève Coulombe, et al. Cell Mol Gastroenterol Hepatol. 2016 Jan;2(1):11-21. PMC4980741, F2
Automatic matches of the figure's words to Homo sapiens gene names (unchecked): STAT3, EGF, HGF, GAB1, IRS1, CTNNB1
Automatic matches of the figure's words to Mus musculus gene names (unchecked): Stat3, Egf, Hgf, Fgf15, Gab1, Irs1, ras, Ctnnb1

Caption: Signaling pathways regulated by SHP-2 in the gastrointestinal tract. (A) In response to growth factors, SHP-2 binds via its SH2 domains either to autophosphorylated receptors (such as that for platelet-derived growth factor, not shown) or to docking proteins (such as the Grb2-associated proteins Gabs and fibroblast growth factor receptor substrate [FRS2]), which are tyrosine-phosphorylated by activated receptor tyrosine kinases or by Src family kinases. Such interactions result in the activation of SHP-2 and its consequent promotion of Ras activation, leading to cell growth. (B) In response to cytokines, the Janus kinases become phosphorylated and then phosphorylate STAT transcription factors, which dimerize and enter the nucleus. SHP-2 can inhibit this process by directly dephosphorylating either the Janus kinases or STAT proteins. (C) In response to insulin, SHP-2 assembles in a complex with insulin-receptor substrate (IRS)1/2 and the p85 subunit of PI3K, leading to Akt activation, leading to cell survival. (D) During H pylori infection, cagA is injected into the gastric epithelial cells and is phosphorylated by Src family kinases. SHP-2 then interacts with phosphorylated cagA, leading to the activation of the ERK1/2 MAPK pathway in a Ras-independent manner and to focal adhesion kinase (FAK) dephosphorylation and inactivation. CagA also can interact directly with STAT3 by binding or recruitment to gp130, thereby promoting hyperactivation and increased transcriptional activity. (E) At low cell density, nonphosphorylated YAP/TAZ promotes nuclear translocation of SHP-2, which in turn stimulates T-cell factor/lymphoid enhancer factor- and TEA domain family members-regulated genes via parafibromin dephosphorylation.
